Kinetic measurements of one enzymatic reaction
Homo sapiens: lipid-phosphate phosphatase (EC 3.1.3.76), EPHX2 (P34913). Source: Role of soluble epoxide hydrolase phosphatase activity in the metabolism of lysophosphatidic acids (PMID 22387545).
  forward direction; cofactor Mg2+; rate law Michaelis-Menten; recombinant; pH 7, 30 °C; concentration(unknown compound) 4e-08 M, kcat/Km(1-Myristoylglycerol 3-phosphate) 7.6e+04 ± 2.1e+04 M^-1 s^-1, concentration(Mg2+) 0.001 M, concentration(1-Myristoylglycerol 3-phosphate) 1e-06 to 5e-05 M, kcat 0.354 ± 0.01 s^-1, Km(1-Myristoylglycerol 3-phosphate) 5.1e-06 ± 1.6e-06 M, Vmax 1.467e-12 mol/s

Reaction: H2O + 1-Myristoylglycerol 3-phosphate <-> Phosphate + 1-Myristoyl-sn-glycerol (SABIO-RK)